ATG3 (SGD:S000005290)
Organism: Saccharomyces cerevisiae S288C
Type: Gene Ontology causal activity model

Annotated activities:
- ATG3 has Atg8-family ligase activity [mutant phenotype: PMID 11100732]
- ATG3 acts in nucleophagy [mutant phenotype: PMID 22768199]
- ATG3 acts in autophagosome assembly [mutant phenotype: PMID 25680528]
- ATG3 acts in C-terminal protein lipidation [mutant phenotype: PMID 11100732]
- ATG3 acts in cytoplasm to vacuole targeting by the Cvt pathway [mutant phenotype: PMID 9023185]
- ATG3 acts in piecemeal microautophagy of the nucleus [mutant phenotype: PMID 18701704]
- ATG3 acts in autophagy of mitochondrion [mutant phenotype: PMID 19793921]
Other statements:
- ATG3 (located in cytoplasm) [high throughput direct assay: PMID 14562095]
- ATG3 (located in cytosol) [high throughput direct assay: PMID 26928762]
- ATG3 (located in phagophore assembly site) [direct assay: PMID 25645919]
- ATG3 (located in phagophore assembly site) [direct assay: PMID 25680528]
- ATG3 (located in phagophore) [direct assay: PMID 25645919]
- ATG3 (located in phagophore) [mutant phenotype: PMID 25680528]